Curated chemical-gene interactions, Comparative Toxicogenomics Database
Organism: Rattus norvegicus

The compound results in increased phosphorylation of protein:
- Egfr, Mapk1, Mapk3, Mtor (PMID 20466046)
- Nfkbia (PMID 25845326)

The compound results in increased expression of protein:
- Bax, Nfkb1, Tp53 (PMID 25845326)

The compound results in increased activity of protein:
- Casp3, Casp8, Casp9 (PMID 25845326)

The compound results in decreased expression of protein:
- Bcl2, Bid (PMID 25845326)

The compound results in increased expression of mRNA:
- Mmp2, Mmp9 (PMID 20466046)

The compound binds to protein:
- Ahr (PMID 11042205)

The compound results in decreased activity of protein:
- Cyp7a1 (PMID 1175606)

The compound results in increased cleavage of protein:
- Parp1 (PMID 25845326)

Interactions in context:
- the compound results in decreased phosphorylation of and results in decreased activity of AKT1 protein (PMID 19351882)
- alpha-Tocopherol inhibits the reaction [the compound results in decreased phosphorylation of and results in decreased activity of AKT1 protein] (PMID 19351882)
- Acetylcysteine inhibits the reaction [the compound results in increased expression of BAX protein] (PMID 25845326)
- BAY 11-7085 inhibits the reaction [the compound results in increased expression of BAX protein] (PMID 25845326)
- quercetin 3-O-beta-(2''-galloyl)-rhamnopyranoside inhibits the reaction [the compound results in increased expression of BAX protein] (PMID 25845326)
- Acetylcysteine inhibits the reaction [the compound results in decreased expression of BCL2 protein] (PMID 25845326)
- BAY 11-7085 inhibits the reaction [the compound results in decreased expression of BCL2 protein] (PMID 25845326)
- quercetin 3-O-beta-(2''-galloyl)-rhamnopyranoside inhibits the reaction [the compound results in decreased expression of BCL2 protein] (PMID 25845326)
- Acetylcysteine inhibits the reaction [the compound results in decreased expression of BID protein] (PMID 25845326)
- BAY 11-7085 inhibits the reaction [the compound results in decreased expression of BID protein] (PMID 25845326)
- quercetin 3-O-beta-(2''-galloyl)-rhamnopyranoside inhibits the reaction [the compound results in decreased expression of BID protein] (PMID 25845326)
- 6-hydroxy-2,5,7,8-tetramethylchroman-2-carboxylic acid inhibits the reaction [the compound results in increased activity of CASP3 protein] (PMID 25845326)
- Acetylcysteine inhibits the reaction [the compound results in increased activity of CASP3 protein] (PMID 25845326)
- BAY 11-7085 inhibits the reaction [the compound results in increased activity of CASP3 protein] (PMID 25845326)
- quercetin 3-O-beta-(2''-galloyl)-rhamnopyranoside inhibits the reaction [the compound results in increased activity of CASP3 protein] (PMID 25845326)
- 6-hydroxy-2,5,7,8-tetramethylchroman-2-carboxylic acid inhibits the reaction [the compound results in increased activity of CASP8 protein] (PMID 25845326)
- Acetylcysteine inhibits the reaction [the compound results in increased activity of CASP8 protein] (PMID 25845326)
- BAY 11-7085 inhibits the reaction [the compound results in increased activity of CASP8 protein] (PMID 25845326)
- quercetin 3-O-beta-(2''-galloyl)-rhamnopyranoside inhibits the reaction [the compound results in increased activity of CASP8 protein] (PMID 25845326)
- 6-hydroxy-2,5,7,8-tetramethylchroman-2-carboxylic acid inhibits the reaction [the compound results in increased activity of CASP9 protein] (PMID 25845326)
- Acetylcysteine inhibits the reaction [the compound results in increased activity of CASP9 protein] (PMID 25845326)
- BAY 11-7085 inhibits the reaction [the compound results in increased activity of CASP9 protein] (PMID 25845326)
- quercetin 3-O-beta-(2''-galloyl)-rhamnopyranoside inhibits the reaction [the compound results in increased activity of CASP9 protein] (PMID 25845326)
- the compound inhibits the reaction [3,4,3',4'-tetrachlorobiphenyl results in increased expression of CYP1A1 protein] (PMID 18708364)
- the compound inhibits the reaction [[Benzo(a)pyrene co-treated with 9,10-Dimethyl-1,2-benzanthracene] results in increased expression of CYP1A1 mRNA] (PMID 11042205)
- the compound inhibits the reaction [[Benzo(a)pyrene co-treated with 9,10-Dimethyl-1,2-benzanthracene] results in increased expression of CYP1A1 protein] (PMID 11042205)
- the compound inhibits the reaction [Tetrachlorodibenzodioxin results in increased expression of CYP1A1 mRNA] (PMID 11042205)
- RTKI cpd inhibits the reaction [the compound results in increased phosphorylation of MAPK1 protein] (PMID 20466046)
- RTKI cpd inhibits the reaction [the compound results in increased phosphorylation of MAPK3 protein] (PMID 20466046)
- RTKI cpd inhibits the reaction [the compound results in increased phosphorylation of MTOR protein] (PMID 20466046)
- Acetylcysteine inhibits the reaction [the compound results in increased expression of NFKB1 protein] (PMID 25845326)
- BAY 11-7085 inhibits the reaction [the compound results in increased expression of NFKB1 protein] (PMID 25845326)
- quercetin 3-O-beta-(2''-galloyl)-rhamnopyranoside inhibits the reaction [the compound results in increased expression of NFKB1 protein] (PMID 25845326)
- Acetylcysteine inhibits the reaction [the compound results in increased expression of NFKBIA protein] (PMID 25845326)
- BAY 11-7085 inhibits the reaction [the compound results in increased phosphorylation of NFKBIA protein] (PMID 25845326)
- quercetin 3-O-beta-(2''-galloyl)-rhamnopyranoside inhibits the reaction [the compound results in increased expression of NFKBIA protein] (PMID 25845326)
- Acetylcysteine inhibits the reaction [the compound results in increased cleavage of PARP1 protein] (PMID 25845326)
- BAY 11-7085 inhibits the reaction [the compound results in increased cleavage of PARP1 protein] (PMID 25845326)
- quercetin 3-O-beta-(2''-galloyl)-rhamnopyranoside inhibits the reaction [the compound results in increased cleavage of PARP1 protein] (PMID 25845326)
- the compound results in increased expression of and results in increased phosphorylation of RELA protein (PMID 25845326)
- Acetylcysteine inhibits the reaction [the compound results in increased expression of and results in increased phosphorylation of RELA protein] (PMID 25845326)
- BAY 11-7085 inhibits the reaction [the compound results in increased expression of and results in increased phosphorylation of RELA protein] (PMID 25845326)
- quercetin 3-O-beta-(2''-galloyl)-rhamnopyranoside inhibits the reaction [the compound results in increased expression of and results in increased phosphorylation of RELA protein] (PMID 25845326)
- Acetylcysteine inhibits the reaction [the compound results in increased expression of TP53 protein] (PMID 25845326)
- BAY 11-7085 inhibits the reaction [the compound results in increased expression of TP53 protein] (PMID 25845326)
- quercetin 3-O-beta-(2''-galloyl)-rhamnopyranoside inhibits the reaction [the compound results in increased expression of TP53 protein] (PMID 25845326)

Effects on cell and tissue processes:
- the compound results in increased apoptotic process, in Embryo, Mammalian, Thoracic Arteries, Muscle, Smooth, Cell Line (PMID 19351882)
- the compound results in increased apoptotic process, in PC12 Cells (PMID 25845326)
- alpha-Tocopherol inhibits the reaction [the compound results in increased apoptotic process], in Embryo, Mammalian, Thoracic Arteries, Muscle, Smooth, Cell Line (PMID 19351882)
- 6-hydroxy-2,5,7,8-tetramethylchroman-2-carboxylic acid inhibits the reaction [the compound results in increased cell death], in PC12 Cells (PMID 25845326)
- the compound results in increased cell death, in Retinal Neurons (PMID 9472477)
- the compound results in increased cell death, in PC12 Cells (PMID 25845326)
- Acetylcysteine inhibits the reaction [the compound results in increased cell death], in PC12 Cells (PMID 25845326)
- Ascorbic Acid inhibits the reaction [the compound results in increased cell death], in PC12 Cells (PMID 25845326)
- BAY 11-7085 inhibits the reaction [the compound results in increased cell death], in PC12 Cells (PMID 25845326)
- benzyloxycarbonyl-isoleucyl-glutamyl-threonyl-aspartic acid fluoromethyl ketone inhibits the reaction [the compound results in increased cell death], in PC12 Cells (PMID 25845326)
- benzyloxycarbonyl-leucyl-glutamyl-histidyl-aspartic acid fluoromethyl ketone inhibits the reaction [the compound results in increased cell death], in PC12 Cells (PMID 25845326)
- methyl-beta-cyclodextrin inhibits the reaction [the compound results in increased cell death], in Retinal Neurons (PMID 9472477)
- quercetin 3-O-beta-(2''-galloyl)-rhamnopyranoside inhibits the reaction [the compound results in increased cell death], in PC12 Cells (PMID 25845326)
- Vitamin E inhibits the reaction [the compound results in increased cell death], in Retinal Neurons (PMID 9472477)
- the compound results in increased cellular response to DNA damage stimulus, in PC12 Cells (PMID 25845326)
- quercetin 3-O-beta-(2''-galloyl)-rhamnopyranoside inhibits the reaction [the compound results in increased cellular response to DNA damage stimulus], in PC12 Cells (PMID 25845326)
- 6-hydroxy-2,5,7,8-tetramethylchroman-2-carboxylic acid inhibits the reaction [the compound results in decreased glutathione biosynthetic process], in PC12 Cells (PMID 25845326)
- the compound results in decreased glutathione biosynthetic process, in PC12 Cells (PMID 25845326)
- Acetylcysteine inhibits the reaction [the compound results in decreased glutathione biosynthetic process], in PC12 Cells (PMID 25845326)
- Ascorbic Acid inhibits the reaction [the compound results in decreased glutathione biosynthetic process], in PC12 Cells (PMID 25845326)
- quercetin 3-O-beta-(2''-galloyl)-rhamnopyranoside inhibits the reaction [the compound results in decreased glutathione biosynthetic process], in PC12 Cells (PMID 25845326)
- [[Aluminum Chloride co-treated with Galactose] affects lipid metabolic process] which results in increased abundance of the compound, in Hippocampus (PMID 36683009)
- the compound inhibits the reaction [NGF protein results in increased neuron projection extension], in PC12 Cells (PMID 25845326)
- quercetin 3-O-beta-(2''-galloyl)-rhamnopyranoside inhibits the reaction [the compound inhibits the reaction [NGF protein results in increased neuron projection extension]], in PC12 Cells (PMID 25845326)
- [Silver results in decreased positive regulation of cholesterol metabolic process] which results in decreased abundance of the compound, in Brain (PMID 26277626)
- 6-hydroxy-2,5,7,8-tetramethylchroman-2-carboxylic acid inhibits the reaction [the compound results in increased reactive oxygen species biosynthetic process], in PC12 Cells (PMID 25845326)
- the compound results in increased reactive oxygen species biosynthetic process, in PC12 Cells (PMID 25845326)
- Acetylcysteine inhibits the reaction [the compound results in increased reactive oxygen species biosynthetic process], in PC12 Cells (PMID 25845326)
- Ascorbic Acid inhibits the reaction [the compound results in increased reactive oxygen species biosynthetic process], in PC12 Cells (PMID 25845326)
- quercetin 3-O-beta-(2''-galloyl)-rhamnopyranoside inhibits the reaction [the compound results in increased reactive oxygen species biosynthetic process], in PC12 Cells (PMID 25845326)
- the compound affects regulation of mitochondrial membrane potential, in PC12 Cells (PMID 25845326)
- Acetylcysteine inhibits the reaction [the compound affects regulation of mitochondrial membrane potential], in PC12 Cells (PMID 25845326)
- Cyclosporine inhibits the reaction [the compound affects regulation of mitochondrial membrane potential], in PC12 Cells (PMID 25845326)
- quercetin 3-O-beta-(2''-galloyl)-rhamnopyranoside inhibits the reaction [the compound affects regulation of mitochondrial membrane potential], in PC12 Cells (PMID 25845326)
- 6-hydroxy-2,5,7,8-tetramethylchroman-2-carboxylic acid inhibits the reaction [the compound results in increased release of cytochrome c from mitochondria], in PC12 Cells (PMID 25845326)
- the compound results in increased release of cytochrome c from mitochondria, in PC12 Cells (PMID 25845326)
- Acetylcysteine inhibits the reaction [the compound results in increased release of cytochrome c from mitochondria], in PC12 Cells (PMID 25845326)
- Ascorbic Acid inhibits the reaction [the compound results in increased release of cytochrome c from mitochondria], in PC12 Cells (PMID 25845326)
- quercetin 3-O-beta-(2''-galloyl)-rhamnopyranoside inhibits the reaction [the compound results in increased release of cytochrome c from mitochondria], in PC12 Cells (PMID 25845326)
- [[Selenium deficiency co-treated with T-2 Toxin] affects steroid metabolic process] which results in decreased abundance of the compound, in Heart (PMID 38796086)

Compound: 7-ketocholesterol (MeSH C003001)
